Organism: Arabidopsis thaliana
Source: GreenCells
Tissue: root

Markers from single-cell data (lncRNA) (16):
- ATHA_LNC000155
- STRG.10467
- STRG.20738
- AT1G29785 (ncRNA)
- ATHA_LNC000545
- AT1G25098 (ncRNA)
- ATHA_LNC000309
- ATHA_LNC000364
- AT1G69572 (ncRNA)
- STRG.5933
- STRG.6593
- STRG.10968
- EL0191
- STRG.7041
- STRG.9278
- STRG.21257

Cell type: Companion  cells, root
